MNXR182056: quinone reductase

Reaction: menaquinol-10 (MNXM12229) + NADP(+) (MNXM5) = menaquinone-10 (MNXM19276) + H(+) (MNXM1) + NADPH (MNXM738702)
Mass and charge balanced.
Compounds:
- menaquinol-10 (MNXM12229; chebi:84544), C61H90O2, charge 0, SMILES CC(C)=CCC/C(C)=C/CC/C(C)=C/CC/C(C)=C/CC/C(C)=C/CC/C(C)=C/CC/C(C)=C/CC/C(C)=C/CC/C(C)=C/CC/C(C)=C/CC1=C(C)C(O)=C2C=CC=CC2=C1O
- NADP(+) (MNXM5; chebi:58349), C21H25N7O17P3, charge -3, SMILES NC(=O)C1=CC=C[N+]([C@@H]2O[C@H](COP(=O)([O-])OP(=O)([O-])OC[C@H]3O[C@@H](N4C=NC5=C4N=CN=C5N)[C@H](OP(=O)([O-])[O-])[C@@H]3O)[C@@H](O)[C@H]2O)=C1
- menaquinone-10 (MNXM19276; metacycM:CPD-9719), C61H88O2, charge 0, SMILES CC(C)=CCC/C(C)=C/CC/C(C)=C/CC/C(C)=C/CC/C(C)=C/CC/C(C)=C/CC/C(C)=C/CC/C(C)=C/CC/C(C)=C/CC/C(C)=C/CC1=C(C)C(=O)C2=C(C=CC=C2)C1=O
- H(+) (MNXM1; mnx:PROTON), H, charge 1, SMILES [H+]
- NADPH (MNXM738702; chebi:57783), C21H26N7O17P3, charge -4, SMILES NC(=O)C1=CN([C@@H]2O[C@H](COP(=O)([O-])OP(=O)([O-])OC[C@H]3O[C@@H](N4C=NC5=C4N=CN=C5N)[C@H](OP(=O)([O-])[O-])[C@@H]3O)[C@@H](O)[C@H]2O)C=CC1
EC numbers: 1.6.5.2 (NAD(P)H dehydrogenase (quinone))

The same reaction in each source database:
- ModelSEED rxn36816 (quinone reductase; DT-diaphorase; NAD(P)H dehydrogenase; NAD(P)H dehydrogenase (quinone); NAD(P)H menadione reductase; NAD(P)H-quinone dehydrogenase; NAD(P)H-quinone oxidoreductase; NAD(P)H2 dehydrogenase (quinone); NAD(P)H: (quinone-acceptor)oxidoreductase; NAD(P)H: menadione oxidoreductase; NAD(P)H:(quinone-acceptor) oxidoreductase; NAD(P)H:quinone oxidoreductase; NADH-menadione reductase; NQO1; NQOR-RXN.c.metaexp.CPD-12127_CPD-9719_NADP_NADPH; QR1; dehydrogenase, reduced nicotinamide adenine dinucleotide (phosphate, quinone); diaphorase; flavoprotein NAD(P)H-quinone reductase; menadione oxidoreductase; menadione reductase; naphthoquinone reductase; p-benzoquinone reductase; phylloquinone reductase; reduced NAD(P)H dehydrogenase; reduced nicotinamide-adenine dinucleotide (phosphate) dehydrogenase; viologen accepting pyridine nucleotide oxidoreductase; vitamin K reductase; vitamin-K reductase): NADPH + H+ + MK-10 = NADP + MKH2-10
- ModelSEED rxn36894 (quinone reductase; DT-diaphorase; NAD(P)H dehydrogenase; NAD(P)H dehydrogenase (quinone); NAD(P)H menadione reductase; NAD(P)H-quinone dehydrogenase; NAD(P)H-quinone oxidoreductase; NAD(P)H2 dehydrogenase (quinone); NAD(P)H: (quinone-acceptor)oxidoreductase; NAD(P)H: menadione oxidoreductase; NAD(P)H:(quinone-acceptor) oxidoreductase; NAD(P)H:quinone oxidoreductase; NADH-menadione reductase; NQO1; NQOR-RXN.d.metaexp.CPD-12127_CPD-9719_NADP_NADPH; QR1; dehydrogenase, reduced nicotinamide adenine dinucleotide (phosphate, quinone); diaphorase; flavoprotein NAD(P)H-quinone reductase; menadione oxidoreductase; menadione reductase; naphthoquinone reductase; p-benzoquinone reductase; phylloquinone reductase; reduced NAD(P)H dehydrogenase; reduced nicotinamide-adenine dinucleotide (phosphate) dehydrogenase; viologen accepting pyridine nucleotide oxidoreductase; vitamin K reductase; vitamin-K reductase): NADPH + H+ + MK-10 = NADP + MKH2-10
